Enzyme class EC 3.5.4.-: Hydrolases > Acting on carbon-nitrogen bonds, other than peptide bonds > In cyclic amidines

Members:

- EC 3.5.4.1: cytosine deaminase. cytosine + H2O + H(+) = uracil + NH4(+)
- EC 3.5.4.2: adenine deaminase. adenine + H2O + H(+) = hypoxanthine + NH4(+)
- EC 3.5.4.3: guanine deaminase. guanine + H2O + H(+) = xanthine + NH4(+)
- EC 3.5.4.4: adenosine deaminase. (1) adenosine + H2O + H(+) = inosine + NH4(+). (2) 2'-deoxyadenosine + H2O + H(+) = 2'-deoxyinosine + NH4(+)
- EC 3.5.4.5: cytidine deaminase. (1) cytidine + H2O + H(+) = uridine + NH4(+). (2) 2'-deoxycytidine + H2O + H(+) = 2'-deoxyuridine + NH4(+)
- EC 3.5.4.6: AMP deaminase. AMP + H2O + H(+) = IMP + NH4(+)
- EC 3.5.4.7: ADP deaminase. ADP + H2O + H(+) = IDP + NH4(+)
- EC 3.5.4.8: aminoimidazolase. 4-aminoimidazole + H2O + H(+) = imidazol-4-one + NH4(+)
- EC 3.5.4.9: methenyltetrahydrofolate cyclohydrolase. (6R)-5,10-methenyltetrahydrofolate + H2O = (6R)-10-formyltetrahydrofolate + H(+)
- EC 3.5.4.10: IMP cyclohydrolase. IMP + H2O = 5-formamido-1-(5-phospho-D-ribosyl)imidazole-4-carboxamide
- EC 3.5.4.11: pterin deaminase. a 2-amino-4-hydroxypteridine + H2O + H(+) = a 2,4-dihydroxypteridine + NH4(+)
- EC 3.5.4.12: dCMP deaminase. dCMP + H2O + H(+) = dUMP + NH4(+)
- EC 3.5.4.13: dCTP deaminase. dCTP + H2O + H(+) = dUTP + NH4(+)
- EC 3.5.4.14: Transferred entry: 3.5.4.5 (cytidine deaminase)
- EC 3.5.4.15: guanosine deaminase. guanosine + H2O + H(+) = xanthosine + NH4(+)
- EC 3.5.4.16: GTP cyclohydrolase I. GTP + H2O = 7,8-dihydroneopterin 3'-triphosphate + formate + H(+)
- EC 3.5.4.17: adenosine-phosphate deaminase. (1) AMP + H2O + H(+) = IMP + NH4(+). (2) ADP + H2O + H(+) = IDP + NH4(+). (3) ATP + H2O + H(+) = ITP + NH4(+)
- EC 3.5.4.18: ATP deaminase. ATP + H2O + H(+) = ITP + NH4(+)
- EC 3.5.4.19: phosphoribosyl-AMP cyclohydrolase. 1-(5-phospho-beta-D-ribosyl)-5'-AMP + H2O = 1-(5-phospho-beta-D-ribosyl)-5-[(5-phospho-beta-D-ribosylamino)methylideneamino]imidazole-4-carboxamide
- EC 3.5.4.20: pyrithiamine deaminase. 1-(4-amino-2-methylpyrimid-5-ylmethyl)-3-(2-hydroxyethyl)-2-methylpyridinium + H2O + H(+) = 1-(4-hydroxy-2-methylpyrimid-5-ylmethyl)-3-(2-hydroxyethyl)-2-methylpyridinium + NH4(+)
- EC 3.5.4.21: creatinine deaminase. creatinine + H2O + H(+) = N-methylhydantoin + NH4(+)
- EC 3.5.4.22: 1-pyrroline-4-hydroxy-2-carboxylate deaminase. 4-hydroxy-1-pyrroline-2-carboxylate + H2O + H(+) = 2,5-dioxopentanoate + NH4(+)
- EC 3.5.4.23: blasticidin-S deaminase. blasticidin S + H2O + H(+) = deaminohydroxyblasticidin S + NH4(+)
- EC 3.5.4.24: sepiapterin deaminase. L-sepiapterin + H2O + H(+) = (S)-xanthopterin-B2 + NH4(+)
- EC 3.5.4.25: GTP cyclohydrolase II. GTP + 4 H2O = 2,5-diamino-6-hydroxy-4-(5-phosphoribosylamino)-pyrimidine + formate + 2 phosphate + 3 H(+)
- EC 3.5.4.26: diaminohydroxyphosphoribosylaminopyrimidine deaminase. 2,5-diamino-6-hydroxy-4-(5-phosphoribosylamino)-pyrimidine + H2O + H(+) = 5-amino-6-(5-phospho-D-ribosylamino)uracil + NH4(+)
- EC 3.5.4.27: methenyltetrahydromethanopterin cyclohydrolase. 5,10-methenyl-5,6,7,8-tetrahydromethanopterin + H2O = N(5)-formyl-5,6,7,8-tetrahydromethanopterin + H(+)
- EC 3.5.4.28: S-adenosylhomocysteine deaminase. S-adenosyl-L-homocysteine + H2O + H(+) = S-inosyl-L-homocysteine + NH4(+)
- EC 3.5.4.29: GTP cyclohydrolase IIa. GTP + 3 H2O = 2-amino-5-formylamino-6-(5-phospho-D-ribosylamino)pyrimidin-4(3H)-one + 2 phosphate + 2 H(+)
- EC 3.5.4.30: dCTP deaminase (dUMP-forming). dCTP + 2 H2O = dUMP + NH4(+) + diphosphate
- EC 3.5.4.31: S-methyl-5'-thioadenosine deaminase. S-methyl-5'-thioadenosine + H2O + H(+) = S-methyl-5'-thioinosine + NH4(+)
- EC 3.5.4.32: 8-oxoguanine deaminase. 8-oxoguanine + H2O + H(+) = urate + NH4(+)
- EC 3.5.4.33: tRNA(adenine(34)) deaminase. adenosine(34) in tRNA + H2O + H(+) = inosine(34) in tRNA + NH4(+)
- EC 3.5.4.34: tRNA(Ala)(adenine(37)) deaminase. adenosine(37) in tRNA(Ala) + H2O + H(+) = inosine(37) in tRNA(Ala) + NH4(+)
- EC 3.5.4.35: tRNA(cytosine(8)) deaminase. cytidine(8) in tRNA + H2O + H(+) = uridine(8) in tRNA + NH4(+)
- EC 3.5.4.36: mRNA(cytosine(6666)) deaminase. cytidine(6666) in apoB mRNA + H2O + H(+) = uridine(6666) in apoB mRNA + NH4(+)
- EC 3.5.4.37: double-stranded RNA adenine deaminase. adenosine in double-stranded RNA + H2O + H(+) = inosine in double-stranded RNA + NH4(+)
- EC 3.5.4.38: single-stranded DNA cytosine deaminase. a 2'-deoxycytidine in single-stranded DNA + H2O + H(+) = a 2'-deoxyuridine in single-stranded DNA + NH4(+)
- EC 3.5.4.39: GTP cyclohydrolase IV. GTP + H2O = 7,8-dihydroneopterin 2',3'-cyclic phosphate + formate + diphosphate + H(+)
- EC 3.5.4.40: aminodeoxyfutalosine deaminase. 6-amino-6-deoxyfutalosine + H2O + H(+) = futalosine + NH4(+)
- EC 3.5.4.41: 5'-deoxyadenosine deaminase. 5'-deoxyadenosine + H2O + H(+) = 5'-deoxyinosine + NH4(+)
- EC 3.5.4.42: N-isopropylammelide isopropylaminohydrolase. N-isopropylammelide + H2O + H(+) = isopropylamine + cyanurate
- EC 3.5.4.43: hydroxydechloroatrazine ethylaminohydrolase. hydroxyatrazine + H2O + H(+) = N-isopropylammelide + ethylamine
- EC 3.5.4.44: ectoine hydrolase. L-ectoine + H2O = (2S)-2-acetamido-4-aminobutanoate
- EC 3.5.4.45: melamine deaminase. (1) melamine + H2O = ammeline + NH4(+). (2) ammeline + H2O + H(+) = ammelide + NH4(+)
- EC 3.5.4.46: cAMP deaminase. 3',5'-cyclic AMP + H2O + H(+) = 3',5'-cyclic IMP + NH4(+)
- EC 3.5.4.n1: Transferred entry: 3.5.4.31 (S-methyl-5'-thioadenosine deaminase)
- EC 3.5.4.n2: Transferred entry: 3.5.4.39 (GTP cyclohydrolase IV)
- EC 3.5.4.n3: Transferred entry: 3.5.4.45 (melamine deaminase)
